IFIT5 (interferon-induced protein with tetratricopeptide repeats 5)
Signalling relations curated in SPIKE. Organism: Homo sapiens.

Interacts with: SARAF (Y2H) [PMID 16169070, 17145710]